Curated chemical-gene interactions, Comparative Toxicogenomics Database (part 5 of 8)
Organism: Homo sapiens

- Flutamide inhibits the reaction [the compound results in increased expression of KLK3 mRNA] (PMID 31586605)
- Flutamide inhibits the reaction [the compound results in increased expression of KLK3 protein] (PMID 31586605)
- ginsenoside Rg3 inhibits the reaction [the compound results in increased expression of KLK3 mRNA] (PMID 22101440)
- ginsenoside Rg3 inhibits the reaction [the compound results in increased expression of KLK3 protein] (PMID 22101440)
- Plant Extracts inhibits the reaction [the compound results in increased expression of KLK3 mRNA] (PMID 22101440)
- Plant Extracts inhibits the reaction [the compound results in increased expression of KLK3 protein] (PMID 22101440)
- pyrrolidine dithiocarbamic acid inhibits the reaction [the compound results in increased expression of KLK3 mRNA] (PMID 16139439)
- [the compound co-treated with Calcitriol] results in increased expression of KLK6 mRNA (PMID 21592394)
- gingerol inhibits the reaction [the compound results in increased expression of KLKB1 protein] (PMID 18030663)
- [the compound co-treated with Calcitriol] results in decreased expression of KNL1 mRNA (PMID 21592394)
- [the compound co-treated with Calcitriol] results in decreased expression of KNSTRN mRNA (PMID 21592394)
- [the compound co-treated with Calcitriol] results in decreased expression of KNTC1 mRNA (PMID 21592394)
- [the compound co-treated with Calcitriol] results in decreased expression of KPNA2 mRNA (PMID 21592394)
- [the compound co-treated with Calcitriol] results in increased expression of KREMEN1 mRNA (PMID 21592394)
- [the compound co-treated with Calcitriol] results in increased expression of KRT10 mRNA (PMID 21592394)
- [the compound co-treated with Calcitriol] results in increased expression of KRT16 mRNA (PMID 21592394)
- [the compound co-treated with Calcitriol] results in increased expression of KRT2 mRNA (PMID 21592394)
- [the compound co-treated with Calcitriol] results in increased expression of KRT80 mRNA (PMID 21592394)
- [the compound co-treated with Calcitriol] results in increased expression of LAMB3 mRNA (PMID 21592394)
- [the compound co-treated with Calcitriol] results in increased expression of LAT2 mRNA (PMID 21592394)
- [the compound co-treated with Calcitriol] results in decreased expression of LBR mRNA (PMID 21592394)
- [the compound co-treated with Calcitriol] results in decreased expression of LCORL mRNA (PMID 21592394)
- [the compound co-treated with Calcitriol] results in increased expression of LEPROT mRNA (PMID 21592394)
- [the compound co-treated with Calcitriol] results in decreased expression of LFNG mRNA (PMID 21592394)
- [the compound co-treated with Calcitriol] results in increased expression of LGALS9 mRNA (PMID 21592394)
- [the compound co-treated with Calcitriol] results in increased expression of LGALS9C mRNA (PMID 21592394)
- LHB protein results in increased abundance of the compound (PMID 23433069)
- LHB protein results in increased secretion of the compound (PMID 17579202, 33638691)
- [the compound co-treated with Calcitriol] results in increased expression of LHFPL2 mRNA (PMID 21592394)
- [the compound co-treated with Calcitriol] results in increased expression of LHX4 mRNA (PMID 21592394)
- [the compound co-treated with Calcitriol] results in increased expression of LIFR mRNA (PMID 21592394)
- [the compound co-treated with Calcitriol] results in decreased expression of LIG1 mRNA (PMID 21592394)
- [the compound co-treated with Calcitriol] results in increased expression of LIMS1 mRNA (PMID 21592394)
- [the compound co-treated with Calcitriol] results in decreased expression of LIN7A mRNA (PMID 21592394)
- [the compound co-treated with Calcitriol] results in decreased expression of LIN9 mRNA (PMID 21592394)
- [the compound co-treated with Calcitriol] results in decreased expression of LMNB1 mRNA (PMID 21592394)
- [the compound co-treated with Calcitriol] results in increased expression of LMO2 mRNA (PMID 21592394)
- [the compound co-treated with Calcitriol] results in decreased expression of LPAL2 mRNA (PMID 21592394)
- [the compound co-treated with Calcitriol] results in decreased expression of LRFN2 mRNA (PMID 21592394)
- [the compound co-treated with Calcitriol] results in increased expression of LRIG1 mRNA (PMID 21592394)
- [the compound co-treated with Calcitriol] results in increased expression of LRP10 mRNA (PMID 21592394)
- [the compound co-treated with Calcitriol] results in decreased expression of LRR1 mRNA (PMID 21592394)
- [the compound co-treated with Calcitriol] results in decreased expression of LRRC45 mRNA (PMID 21592394)
- [the compound co-treated with Calcitriol] results in increased expression of LRRC75B mRNA (PMID 21592394)
- [the compound co-treated with Calcitriol] results in increased expression of LRRC8A mRNA (PMID 21592394)
- [the compound co-treated with Calcitriol] results in increased expression of LRRK1 mRNA (PMID 21592394)
- [the compound co-treated with Calcitriol] results in decreased expression of LRRN1 mRNA (PMID 21592394)
- [the compound co-treated with Calcitriol] results in increased expression of LSS mRNA (PMID 21592394)
- [the compound co-treated with Calcitriol] results in decreased expression of LUZP2 mRNA (PMID 21592394)
- [the compound co-treated with Calcitriol] results in increased expression of LXN mRNA (PMID 21592394)
- [the compound co-treated with Calcitriol] results in increased expression of LY96 mRNA (PMID 21592394)
- [the compound co-treated with Calcitriol] results in decreased expression of LYAR mRNA (PMID 21592394)
- [the compound co-treated with Calcitriol] results in decreased expression of MAD2L1 mRNA (PMID 21592394)
- [the compound co-treated with Calcitriol] results in increased expression of MAFF mRNA (PMID 21592394)
- [the compound co-treated with Calcitriol] results in increased expression of MALT1 mRNA (PMID 21592394)
- [the compound results in increased activity of RAF1 protein] which results in increased activity of MAP2K1 protein (PMID 20372086)
- [the compound co-treated with Calcitriol] results in increased expression of MAP3K10 mRNA (PMID 21592394)
- [the compound co-treated with Calcitriol] results in increased expression of MAP3K14 mRNA (PMID 21592394)
- [the compound co-treated with Calcitriol] results in decreased expression of MAP3K20 mRNA (PMID 21592394)
- [the compound co-treated with Calcitriol] results in increased expression of MAP7D2 mRNA (PMID 21592394)
- hydroxyflutamide inhibits the reaction [the compound affects the phosphorylation of MAPK1 protein] (PMID 28163245)
- prochloraz inhibits the reaction [the compound results in increased phosphorylation of MAPK1 protein] (PMID 31152826)
- [the compound results in increased activity of RAF1 protein] which results in increased activity of MAPK1 protein (PMID 20372086)
- [the compound co-treated with Calcitriol] results in increased expression of MAPK11 mRNA (PMID 21592394)
- hydroxyflutamide inhibits the reaction [the compound affects the phosphorylation of MAPK3 protein] (PMID 28163245)
- prochloraz inhibits the reaction [the compound results in increased phosphorylation of MAPK3 protein] (PMID 31152826)
- [the compound results in increased activity of RAF1 protein] which results in increased activity of MAPK3 protein (PMID 20372086)
- [the compound co-treated with Calcitriol] results in increased expression of MARCHF11 mRNA (PMID 21592394)
- [the compound co-treated with Calcitriol] results in decreased expression of MAST4 mRNA (PMID 21592394)
- [the compound co-treated with Calcitriol] results in increased expression of MATN3 mRNA (PMID 21592394)
- [the compound co-treated with Calcitriol] results in decreased expression of MCM10 mRNA (PMID 21592394)
- [the compound co-treated with Calcitriol] results in decreased expression of MCM2 mRNA (PMID 21592394)
- [the compound co-treated with Calcitriol] results in decreased expression of MCM3 mRNA (PMID 21592394)
- [the compound co-treated with Calcitriol] results in decreased expression of MCM4 mRNA (PMID 21592394)
- [the compound co-treated with Calcitriol] results in decreased expression of MCM5 mRNA (PMID 21592394)
- [the compound co-treated with Calcitriol] results in decreased expression of MCM6 mRNA (PMID 21592394)
- [the compound co-treated with Calcitriol] results in decreased expression of MCM7 mRNA (PMID 21592394)
- [the compound co-treated with Calcitriol] results in decreased expression of MCM8 mRNA (PMID 21592394)
- [the compound co-treated with Calcitriol] results in decreased expression of MCMBP mRNA (PMID 21592394)
- [the compound co-treated with Calcitriol] results in decreased expression of MDC1 mRNA (PMID 21592394)
- [the compound co-treated with Calcitriol] results in increased expression of MEGF6 mRNA (PMID 21592394)
- [the compound co-treated with Calcitriol] results in decreased expression of MELK mRNA (PMID 21592394)
- [the compound co-treated with Calcitriol] results in increased expression of MERTK mRNA (PMID 21592394)
- [the compound co-treated with Calcitriol] results in decreased expression of METTL8 mRNA (PMID 21592394)
- [the compound co-treated with Calcitriol] results in decreased expression of MEX3A mRNA (PMID 21592394)
- [the compound co-treated with Calcitriol] results in increased expression of MFSD6 mRNA (PMID 21592394)
- [the compound co-treated with Calcitriol] results in increased expression of MGLL mRNA (PMID 21592394)
- [the compound co-treated with Calcitriol] results in decreased expression of MGME1 mRNA (PMID 21592394)
- [the compound co-treated with Calcitriol] results in increased expression of MICAL1 mRNA (PMID 21592394)
- [the compound co-treated with Calcitriol] results in increased expression of MICOS10 mRNA (PMID 21592394)
- [the compound co-treated with Calcitriol] results in increased expression of MINPP1 mRNA (PMID 21592394)
- [the compound co-treated with Calcitriol] results in increased expression of MIR1181 mRNA (PMID 21592394)
- [the compound co-treated with Calcitriol] results in increased expression of MIR134 mRNA (PMID 21592394)
- [the compound co-treated with Calcitriol] results in decreased expression of MIR17 mRNA (PMID 21592394)
- [the compound co-treated with Calcitriol] results in increased expression of MIR1915 mRNA (PMID 21592394)
- [the compound co-treated with Calcitriol] results in decreased expression of MIR20A mRNA (PMID 21592394)
- [the compound co-treated with Calcitriol] results in decreased expression of MIR20B mRNA (PMID 21592394)
- [the compound co-treated with Calcitriol] results in increased expression of MIR22 mRNA (PMID 21592394)
- [the compound co-treated with Calcitriol] results in increased expression of MIR22HG mRNA (PMID 21592394)
- [the compound co-treated with Calcitriol] results in increased expression of MIR29A mRNA (PMID 21592394)
- [the compound co-treated with Calcitriol] results in increased expression of MIR29B mRNA (PMID 21592394)
- [the compound co-treated with Calcitriol] results in decreased expression of MIR600HG mRNA (PMID 21592394)
- [the compound co-treated with Calcitriol] results in increased expression of MIR629 mRNA (PMID 21592394)
- [the compound co-treated with Calcitriol] results in decreased expression of MIS18A mRNA (PMID 21592394)
- [the compound co-treated with Calcitriol] results in decreased expression of MIS18BP1 mRNA (PMID 21592394)
- [the compound co-treated with Calcitriol] results in decreased expression of MKI67 mRNA (PMID 21592394)
- [the compound co-treated with Calcitriol] results in increased expression of MKLN1 mRNA (PMID 21592394)
- [the compound co-treated with Calcitriol] results in decreased expression of MKS1 mRNA (PMID 21592394)
- [the compound co-treated with Calcitriol] results in increased expression of MMP12 mRNA (PMID 21592394)
- [the compound co-treated with Calcitriol] results in decreased expression of MMP16 mRNA (PMID 21592394)
- [the compound co-treated with Calcitriol] results in decreased expression of MMS22L mRNA (PMID 21592394)
- [the compound co-treated with Calcitriol] results in decreased expression of MND1 mRNA (PMID 21592394)
- [the compound co-treated with Calcitriol] results in decreased expression of MNS1 mRNA (PMID 21592394)
- [the compound co-treated with Calcitriol] results in increased expression of MOGAT2 mRNA (PMID 21592394)
- [the compound co-treated with Calcitriol] results in increased expression of MOSMO mRNA (PMID 21592394)
- [the compound co-treated with Calcitriol] results in decreased expression of MPRIP mRNA (PMID 21592394)
- [the compound co-treated with Calcitriol] results in increased expression of MRNIP mRNA (PMID 21592394)
- [the compound co-treated with Calcitriol] results in decreased expression of MSH5 mRNA (PMID 21592394)
- [the compound co-treated with Calcitriol] results in increased expression of MSMO1 mRNA (PMID 21592394)
- [the compound co-treated with Calcitriol] results in increased expression of MSRB3 mRNA (PMID 21592394)
- [the compound co-treated with Calcitriol] results in decreased expression of MT1X mRNA (PMID 21592394)
- [the compound co-treated with Calcitriol] results in decreased expression of MTBP mRNA (PMID 21592394)
- [the compound co-treated with Calcitriol] results in decreased expression of MTFR2 mRNA (PMID 21592394)
- [the compound co-treated with Calcitriol] results in increased expression of MTHFR mRNA (PMID 21592394)
- MTNR1B gene polymorphism affects the abundance of the compound (PMID 20207350)
- [the compound co-treated with Calcitriol] results in decreased expression of MTURN mRNA (PMID 21592394)
- [the compound co-treated with Calcitriol] results in increased expression of MVP mRNA (PMID 21592394)
- [the compound co-treated with Calcitriol] results in decreased expression of MXD3 mRNA (PMID 21592394)
- [the compound co-treated with Calcitriol] results in decreased expression of MYB mRNA (PMID 21592394)
- [the compound co-treated with Calcitriol] results in decreased expression of MYBL2 mRNA (PMID 21592394)
- [the compound co-treated with Calcitriol] results in increased expression of MYBPC1 mRNA (PMID 21592394)
- [the compound co-treated with Calcitriol] results in decreased expression of MYC mRNA (PMID 21592394)
- [the compound results in increased activity of RAF1 protein] which results in increased activity of MYC protein (PMID 20372086)
- [the compound co-treated with Calcitriol] results in increased expression of MYCL mRNA (PMID 21592394)
- [the compound co-treated with Calcitriol] results in increased expression of MYL7 mRNA (PMID 21592394)
- [the compound co-treated with Calcitriol] results in increased expression of MYL9 mRNA (PMID 21592394)
- [the compound co-treated with Calcitriol] results in increased expression of MYLK mRNA (PMID 21592394)
- [the compound co-treated with Calcitriol] results in decreased expression of MYNN mRNA (PMID 21592394)
- [the compound co-treated with Calcitriol] results in decreased expression of MYO19 mRNA (PMID 21592394)
- [the compound co-treated with Calcitriol] results in increased expression of MYO1D mRNA (PMID 21592394)
- [the compound co-treated with Calcitriol] results in increased expression of MYO5B mRNA (PMID 21592394)
- [the compound co-treated with Calcitriol] results in decreased expression of MZT1 mRNA (PMID 21592394)
- [the compound co-treated with Calcitriol] results in increased expression of NAMPT mRNA (PMID 21592394)
- [the compound co-treated with Calcitriol] results in decreased expression of NAP1L5 mRNA (PMID 21592394)
- [the compound co-treated with Calcitriol] results in decreased expression of NASP mRNA (PMID 21592394)
- [the compound co-treated with Calcitriol] results in increased expression of NAT1 mRNA (PMID 21592394)
- [the compound co-treated with Calcitriol] results in increased expression of NAT2 mRNA (PMID 21592394)
- [the compound co-treated with Calcitriol] results in decreased expression of NAV3 mRNA (PMID 21592394)
- [the compound co-treated with Calcitriol] results in increased expression of NBL1 mRNA (PMID 21592394)
- [the compound co-treated with Calcitriol] results in decreased expression of NCAPD2 mRNA (PMID 21592394)
- [the compound co-treated with Calcitriol] results in decreased expression of NCAPG mRNA (PMID 21592394)
- [the compound co-treated with Calcitriol] results in decreased expression of NCAPG2 mRNA (PMID 21592394)
- [the compound co-treated with Calcitriol] results in decreased expression of NCAPH mRNA (PMID 21592394)
- [the compound co-treated with Calcitriol] results in decreased expression of NDC80 mRNA (PMID 21592394)
- [the compound co-treated with Calcitriol] results in decreased expression of NDE1 mRNA (PMID 21592394)
- [the compound co-treated with Calcitriol] results in decreased expression of NEIL3 mRNA (PMID 21592394)
- [the compound co-treated with Calcitriol] results in decreased expression of NEK2 mRNA (PMID 21592394)
- [the compound co-treated with Calcitriol] results in decreased expression of NEMP1 mRNA (PMID 21592394)
- [the compound co-treated with Calcitriol] results in decreased expression of NETO1 mRNA (PMID 21592394)
- [the compound co-treated with Calcitriol] results in decreased expression of NIF3L1 mRNA (PMID 21592394)
- [the compound co-treated with Calcitriol] results in increased expression of NLRC5 mRNA (PMID 21592394)
- [the compound co-treated with Calcitriol] results in increased expression of NLRP5 mRNA (PMID 21592394)
- [the compound co-treated with Calcitriol] results in increased expression of NMNAT2 mRNA (PMID 21592394)
- [the compound co-treated with Calcitriol] results in decreased expression of NMU mRNA (PMID 21592394)
- [the compound co-treated with Calcitriol] results in increased expression of NOL4L mRNA (PMID 21592394)
- [the compound co-treated with Calcitriol] results in decreased expression of NOP58 mRNA (PMID 21592394)
- [the compound co-treated with Calcitriol] results in decreased expression of NOPCHAP1 mRNA (PMID 21592394)
- [the compound co-treated with Calcitriol] results in increased expression of NOX1 mRNA (PMID 21592394)
- [the compound co-treated with Calcitriol] results in decreased expression of NPM1 mRNA (PMID 21592394)
- [the compound co-treated with Calcitriol] results in increased expression of NPPC mRNA (PMID 21592394)
- NR1I3 mRNA results in increased hydroxylation of the compound (PMID 32428594)
- [the compound co-treated with Calcitriol] results in decreased expression of NR2C2AP mRNA (PMID 21592394)
- the compound inhibits the reaction [Aldosterone results in increased activity of NR3C2 protein] (PMID 17105867)
- [the compound co-treated with Calcitriol] results in increased expression of NR4A1 mRNA (PMID 21592394)
- [the compound co-treated with Calcitriol] results in decreased expression of NRM mRNA (PMID 21592394)
- [the compound co-treated with Calcitriol] results in decreased expression of NSD2 mRNA (PMID 21592394)
- [the compound co-treated with Calcitriol] results in increased expression of NTNG2 mRNA (PMID 21592394)
- [the compound co-treated with Calcitriol] results in increased expression of NUCB2 mRNA (PMID 21592394)
- [the compound co-treated with Calcitriol] results in decreased expression of NUDT1 mRNA (PMID 21592394)
- [the compound co-treated with Calcitriol] results in increased expression of NUDT18 mRNA (PMID 21592394)
- [the compound co-treated with Calcitriol] results in decreased expression of NUF2 mRNA (PMID 21592394)
- [the compound co-treated with Calcitriol] results in decreased expression of NUP107 mRNA (PMID 21592394)
- [the compound co-treated with Calcitriol] results in decreased expression of NUP155 mRNA (PMID 21592394)
- [the compound co-treated with Calcitriol] results in decreased expression of NUP35 mRNA (PMID 21592394)
- [the compound co-treated with Calcitriol] results in decreased expression of NUP37 mRNA (PMID 21592394)
- [the compound co-treated with Calcitriol] results in decreased expression of NUP54 mRNA (PMID 21592394)
- [the compound co-treated with Calcitriol] results in decreased expression of NUP62CL mRNA (PMID 21592394)
- [the compound co-treated with Calcitriol] results in decreased expression of NUSAP1 mRNA (PMID 21592394)
- [the compound co-treated with Calcitriol] results in increased expression of NXF5 mRNA (PMID 21592394)
- [the compound co-treated with Calcitriol] results in increased expression of OAS1 mRNA (PMID 21592394)
- [the compound co-treated with Calcitriol] results in decreased expression of OAS3 mRNA (PMID 21592394)
- [the compound co-treated with Calcitriol] results in increased expression of OCEL1 mRNA (PMID 21592394)
- [the compound co-treated with Calcitriol] results in decreased expression of ODAM mRNA (PMID 21592394)
- [the compound co-treated with Calcitriol] results in decreased expression of OIP5 mRNA (PMID 21592394)
- [the compound co-treated with Calcitriol] results in increased expression of OLAH mRNA (PMID 21592394)
- [the compound co-treated with Calcitriol] results in increased expression of OPHN1 mRNA (PMID 21592394)
- [the compound co-treated with Calcitriol] results in increased expression of OPTN mRNA (PMID 21592394)
- [the compound co-treated with Calcitriol] results in decreased expression of ORC1 mRNA (PMID 21592394)
- [the compound co-treated with Calcitriol] results in decreased expression of ORC6 mRNA (PMID 21592394)
- [the compound co-treated with Calcitriol] results in increased expression of ORM1 mRNA (PMID 21592394)
- [the compound co-treated with Calcitriol] results in increased expression of ORM2 mRNA (PMID 21592394)
- [the compound co-treated with Calcitriol] results in increased expression of OSBPL1A mRNA (PMID 21592394)
- [the compound co-treated with Calcitriol] results in increased expression of OSBPL7 mRNA (PMID 21592394)
- [the compound co-treated with Calcitriol] results in increased expression of OSGIN1 mRNA (PMID 21592394)
- [the compound co-treated with Calcitriol] results in increased expression of OSR2 mRNA (PMID 21592394)
- [the compound co-treated with Calcitriol] results in increased expression of OTUD7B mRNA (PMID 21592394)
- [the compound co-treated with Calcitriol] results in increased expression of OTULINL mRNA (PMID 21592394)
- [the compound co-treated with Calcitriol] results in increased expression of PACS1 mRNA (PMID 21592394)
- [the compound co-treated with Calcitriol] results in increased expression of PACSIN1 mRNA (PMID 21592394)
- [the compound co-treated with Calcitriol] results in increased expression of PAEP mRNA (PMID 21592394)
- [the compound co-treated with Calcitriol] results in increased expression of PAK1IP1 mRNA (PMID 21592394)
- [the compound co-treated with Calcitriol] results in decreased expression of PARP2 mRNA (PMID 21592394)
- [the compound co-treated with Calcitriol] results in decreased expression of PARPBP mRNA (PMID 21592394)
- [the compound co-treated with Calcitriol] results in decreased expression of PAX1 mRNA (PMID 21592394)
- [the compound co-treated with Calcitriol] results in decreased expression of PBK mRNA (PMID 21592394)
- [the compound co-treated with Calcitriol] results in increased expression of PCDH1 mRNA (PMID 21592394)
- [the compound co-treated with Calcitriol] results in increased expression of PCDHGA5 mRNA (PMID 21592394)
- [the compound co-treated with Calcitriol] results in decreased expression of PCLAF mRNA (PMID 21592394)
- [the compound co-treated with Calcitriol] results in decreased expression of PCNA mRNA (PMID 21592394)
- [the compound co-treated with Calcitriol] results in decreased expression of PCSK6 mRNA (PMID 21592394)
- [the compound co-treated with Calcitriol] results in increased expression of PCTP mRNA (PMID 21592394)
- [the compound co-treated with Calcitriol] results in increased expression of PDE3A mRNA (PMID 21592394)
- [the compound co-treated with Calcitriol] results in decreased expression of PDK3 mRNA (PMID 21592394)
- [the compound co-treated with Calcitriol] results in increased expression of PDLIM2 mRNA (PMID 21592394)
- [the compound co-treated with Calcitriol] results in decreased expression of PDSS1 mRNA (PMID 21592394)
- [the compound co-treated with Calcitriol] results in increased expression of PDZK1IP1 mRNA (PMID 21592394)
- [the compound co-treated with Calcitriol] results in increased expression of PEBP4 mRNA (PMID 21592394)
- [the compound co-treated with Calcitriol] results in increased expression of PEX13 mRNA (PMID 21592394)
- [the compound co-treated with Calcitriol] results in decreased expression of PFAS mRNA (PMID 21592394)
- [the compound co-treated with Calcitriol] results in increased expression of PFKFB2 mRNA (PMID 21592394)
- [the compound co-treated with Calcitriol] results in increased expression of PGC mRNA (PMID 21592394)
- [the compound co-treated with Calcitriol] results in increased expression of PGM3 mRNA (PMID 21592394)
- [the compound co-treated with Calcitriol] results in increased expression of PGPEP1 mRNA (PMID 21592394)
- the compound binds to and results in increased activity of PGR protein (PMID 25752796)
- [the compound co-treated with Calcitriol] results in increased expression of PHF1 mRNA (PMID 21592394)
- [the compound co-treated with Calcitriol] results in decreased expression of PHF19 mRNA (PMID 21592394)
- [the compound co-treated with Calcitriol] results in increased expression of PHGR1 mRNA (PMID 21592394)
- [the compound co-treated with Calcitriol] results in decreased expression of PHTF2 mRNA (PMID 21592394)
- [the compound co-treated with Calcitriol] results in increased expression of PHYKPL mRNA (PMID 21592394)
- [the compound co-treated with Calcitriol] results in increased expression of PIAS1 mRNA (PMID 21592394)
- [the compound co-treated with Calcitriol] results in decreased expression of PIDD1 mRNA (PMID 21592394)
- [the compound co-treated with Calcitriol] results in decreased expression of PIF1 mRNA (PMID 21592394)
- [the compound co-treated with Calcitriol] results in decreased expression of PIGW mRNA (PMID 21592394)
- [the compound co-treated with Calcitriol] results in decreased expression of PIK3IP1 mRNA (PMID 21592394)
- [the compound co-treated with Calcitriol] results in decreased expression of PIMREG mRNA (PMID 21592394)
- [the compound co-treated with Calcitriol] results in decreased expression of PKMYT1 mRNA (PMID 21592394)
- [the compound co-treated with Calcitriol] results in decreased expression of PKNOX2 mRNA (PMID 21592394)
- [the compound co-treated with Calcitriol] results in increased expression of PKP2 mRNA (PMID 21592394)
- [the compound co-treated with Calcitriol] results in decreased expression of PKP4 mRNA (PMID 21592394)
- [the compound co-treated with Calcitriol] results in increased expression of PLAAT4 mRNA (PMID 21592394)
- [the compound co-treated with Calcitriol] results in increased expression of PLAC1 mRNA (PMID 21592394)
- [the compound co-treated with Calcitriol] results in decreased expression of PLAUR mRNA (PMID 21592394)
- [the compound co-treated with Calcitriol] results in increased expression of PLCD3 mRNA (PMID 21592394)
- [the compound co-treated with Calcitriol] results in decreased expression of PLCH1 mRNA (PMID 21592394)
- [the compound co-treated with Calcitriol] results in increased expression of PLD2 mRNA (PMID 21592394)
- [the compound co-treated with Calcitriol] results in increased expression of PLEKHA6 mRNA (PMID 21592394)
- [the compound co-treated with Calcitriol] results in increased expression of PLEKHB2 mRNA (PMID 21592394)
- [the compound co-treated with Calcitriol] results in increased expression of PLEKHG6 mRNA (PMID 21592394)
- [the compound co-treated with Calcitriol] results in decreased expression of PLK1 mRNA (PMID 21592394)
- [the compound co-treated with Calcitriol] results in decreased expression of PLK4 mRNA (PMID 21592394)
- [the compound co-treated with Calcitriol] results in increased expression of PLLP mRNA (PMID 21592394)
- [the compound co-treated with Calcitriol] results in increased expression of PLXNA3 mRNA (PMID 21592394)
- [the compound co-treated with Calcitriol] results in decreased expression of PMCH mRNA (PMID 21592394)
- [the compound co-treated with Calcitriol] results in increased expression of PNLIP mRNA (PMID 21592394)
- [the compound co-treated with Calcitriol] results in decreased expression of POC1A mRNA (PMID 21592394)
- [the compound co-treated with Calcitriol] results in decreased expression of PODXL mRNA (PMID 21592394)
- [the compound co-treated with Calcitriol] results in decreased expression of POLA2 mRNA (PMID 21592394)
- [the compound co-treated with Calcitriol] results in decreased expression of POLD1 mRNA (PMID 21592394)
- [the compound co-treated with Calcitriol] results in decreased expression of POLE2 mRNA (PMID 21592394)
- [the compound co-treated with Calcitriol] results in decreased expression of POLQ mRNA (PMID 21592394)
- [the compound co-treated with Calcitriol] results in decreased expression of POLR3G mRNA (PMID 21592394)
- [the compound co-treated with Calcitriol] results in increased expression of POTEB mRNA (PMID 21592394)
- [the compound co-treated with Calcitriol] results in increased expression of POTEC mRNA (PMID 21592394)
- [the compound co-treated with Calcitriol] results in increased expression of POTEE mRNA (PMID 21592394)

Compound: Testosterone (MeSH D013739)
